Organisms with evidence: Veillonella parvula
Source: MetaCyc

Reaction steps:
1. β-nicotinate D-ribonucleotide + benzimidazole => benzimidazole ribotide phosphate + nicotinate + H+ (EC 2.4.2.21)
   enzyme: nicotinate-nucleotide--methylbenzimidazole phosphoribosyltransferase [Veillonella parvula], encoded by cobT (D1BPH1)
2. adenosylcobinamide-GDP + benzimidazole ribotide phosphate => Coα-[α-(benzimidazolyl)]-Coβ-adenosylcobamide 5'-phosphate + GMP + H+ (EC 2.7.8.26)
   enzyme: adenosylcobinamide-GDP benzimidazole ribotide phosphate transferase [Veillonella parvula], encoded by cobS (A0A134BSZ3)
3. Coα-[α-(benzimidazolyl)]-Coβ-adenosylcobamide 5'-phosphate + H2O => Coα-[α-(benzimidazolyl)]-Coβ-adenosylcobamide + phosphate (EC 3.1.3.73)
   enzyme: adenosylcobamide phosphatase [Veillonella parvula], encoded by cobC (A0A239TK08)

Genes (3): cobT, cobS, cobC

Pathway name: benzimidazolyl adenosylcobamide biosynthesis from adenosylcobinamide-GDP

Identifier: PWY-7970
Pathway class: Adenosylcobamide Biosynthesis
Linked pathways: adenosylcobinamide-GDP -> adenosylcobinamide-GDP biosynthesis from cobyrinate a,c-diamide
Expected taxonomic range: Bacteria
